ETS1
Organism: Homo sapiens
Identifier: P14921
Protein name: Protein C-ets-1

Regulation collected from pathway and interaction resources:
ARNT (Aryl hydrocarbon receptor nuclear translocator) activates ETS1 [ACSN, Wang; PMID 10403805, 11566883, 11708773, 12080085, 12490555, 12829734, 13130303, 15111329, 15181457, 15451019, 16716598, 16887934, 17615296, 1823643, 21041997, 7539918, 8943284, 9157999, 9159130, 9278421, 9746763]
HIF1A (Hypoxia-inducible factor 1-alpha) activates ETS1 [ACSN, Wang; PMID 10403805, 11566883, 11708773, 12080085, 12490555, 12829734, 13130303, 15111329, 15181457, 15451019, 16716598, 16887934, 17615296, 1823643, 21041997, 7539918, 8943284, 9157999, 9159130, 9278421, 9746763]
VEGFA (Vascular endothelial growth factor A, long form) activates ETS1 [ACSN; PMID 10022831, 11166270, 11708773, 12490555, 13678960, 15111329, 15181457, 15501236, 16716598, 17615296, 21041997, 22349261, 9157999]
MAPK1 (Mitogen-activated protein kinase 1) activates ETS1 [HPRD, KEGG, Lit-BM-17, NCI-PID, PhosphoPoint, PhosphoSite, REACH, RLIMS-P, Sparser, Wang, iPTMnet, phosphoELM; PMID 16045329, 22521293, 25241761, 11570862, 11948414, 20361728, 21449613, 21494553, 23991633]
MAPK7 (Mitogen-activated protein kinase 7) activates ETS1 [HPRD, HPRD-phos, PhosphoNetworks, PhosphoPoint, PhosphoSite, SIGNOR, iPTMnet, phosphoELM; PMID 11948414, 12048211, 8761310, 20361728, 25885538, 34900980, 8552081]
CAMK2A (Calcium/calmodulin-dependent protein kinase type II subunit alpha) inhibits ETS1 [HPRD, PhosphoPoint, PhosphoSite, SIGNOR, iPTMnet, phosphoELM; PMID 12475968, 20435626, 25024220, 25117710]
MAPK3 (Mitogen-activated protein kinase 3) activates ETS1 [HPRD, NCI-PID, PhosphoPoint, PhosphoSite, SIGNOR, SignaLink3, Wang, iPTMnet, phosphoELM; PMID 11948414, 12048211, 8761310, 23331499]
MAPK12 (Mitogen-activated protein kinase 12) acts on ETS1 [PhosphoSite; PMID 11948414, 12048211, 8761310]
SP100 (Nuclear autoantigen Sp-100) inhibits ETS1 [HINT, HPRD, SPIKE, Wang; PMID 11909962, 15247905, 16189514]
CDK7 (Cyclin-dependent kinase 7) activates ETS1 [REACH, SPIKE; PMID 15494306, 20725631]
ETS2 (Protein C-ets-2) activates ETS1 [Cui2007, HPRD, SPIKE, Wang; PMID 9334186, 16189514]
FOS (Protein c-Fos) activates ETS1 [HPRD, SPIKE, Wang; PMID 8557686, 16189514]
GSK3B (Glycogen synthase kinase-3 beta) activates ETS1 [NetworKIN, PhosphoSite, SIGNOR; PMID 17570479, 34023818]
JUN (Transcription factor Jun) activates ETS1 [BioGRID, Cui2007, HINT, HPRD, Lit-BM-17, Wang; PMID 8557686, 20195357]
SRC (Proto-oncogene tyrosine-protein kinase Src) acts on ETS1 [HPRD, PhosphoPoint, PhosphoSite, REACH; PMID 15788656, 28474232]
TP53 (Cellular tumor antigen p53) inhibits ETS1 [BioGRID, InnateDB, SIGNOR; PMID 14586398, 15469934]
ARNT+HIF1A complex acts on ETS1 [SPIKE; PMID 11708773]
CAMK2B (Calcium/calmodulin-dependent protein kinase type II subunit beta) inhibits ETS1 [HPRD, PhosphoPoint, PhosphoSite, SIGNOR, iPTMnet, phosphoELM; PMID 12475968]
GFI1 (Zinc finger protein Gfi-1) inhibits ETS1 [SIGNOR, Wang; PMID 17213822]
MAF (Transcription factor Maf) inhibits ETS1 [HPRD, SIGNOR; PMID 9566892]
MAPK14 (Mitogen-activated protein kinase 14) activates ETS1 [NetworKIN, Wang; PMID 17570479]
NFE2L2 (Nuclear factor erythroid 2-related factor 2) acts on ETS1 [SPIKE; PMID 16234432]
RARA (Retinoic acid receptor alpha) acts on ETS1 [SPIKE; PMID 16081280]
TLX1 (T-cell leukemia homeobox protein 1) inhibits ETS1 [SIGNOR; PMID 22516263]
TLX3 (T-cell leukemia homeobox protein 3) inhibits ETS1 [SIGNOR; PMID 22516263]
YES1 (Tyrosine-protein kinase Yes) acts on ETS1 [PhosphoSite, REACH; PMID 28474232]
Signalling regulators without a cited paper, each activates ETS1: ACVR1, CDK4, CDK5, CDK9, NTRK3, RET [PhosphoNetworks, Wang]; AKT1, CAMK2G, CLK1, CSK, DYRK2, FGF2, FGR, HRAS, IL2RG, IL4, IL4R, JAK1, JAK3, LCK, MAPKAPK5, NEK2, PLK3, PRKCI, PTK2B, RPS6KA2, RPS6KB2, SOS1, SYK, WEE1 [Wang]; CSF1R [Cui2007, Wang]; EPHB2 [KEGG]; MAPK10, MAPK15, MAPK9 [HPRD, PhosphoNetworks, PhosphoSite, Wang, phosphoELM]
Signalling regulators without a cited paper, each inhibits ETS1: HOXA7, MYLK [Wang]
Signalling regulators without a cited paper, each acts on ETS1: MAPK4, MAPK6, MAPK8, NLK [HPRD, PhosphoSite, phosphoELM]
ETS1 (Protein C-ets-1) induces transcription of ETS1 [ExTRI, NTNU.Curated, PAZAR, ReMap, RegNetwork, TRED, DoRothEA confidence A; PMID 1614856, 1945412, 21584592, 8247540]
FOSB+JUN complex induces transcription of ETS1 [ExTRI, GEREDB, NTNU.Curated, TRRUST; PMID 1614856, 1945412, 8247540]
FOSB+JUNB complex induces transcription of ETS1 [ExTRI, GEREDB, NTNU.Curated, TRRUST; PMID 1614856, 1945412, 8247540]
FOSB+JUND complex induces transcription of ETS1 [ExTRI, GEREDB, NTNU.Curated, TRRUST; PMID 1614856, 1945412, 8247540]
FOSL1+JUN complex induces transcription of ETS1 [ExTRI, GEREDB, NTNU.Curated, TRRUST; PMID 1614856, 1945412, 8247540]
FOSL1+JUNB complex induces transcription of ETS1 [ExTRI, GEREDB, NTNU.Curated, TRRUST; PMID 1614856, 1945412, 8247540]
FOSL1+JUND complex induces transcription of ETS1 [ExTRI, GEREDB, NTNU.Curated, TRRUST; PMID 1614856, 1945412, 8247540]
FOSL2+JUN complex induces transcription of ETS1 [ExTRI, GEREDB, NTNU.Curated, TRRUST; PMID 1614856, 1945412, 8247540]
FOSL2+JUNB complex induces transcription of ETS1 [ExTRI, GEREDB, NTNU.Curated, TRRUST; PMID 1614856, 1945412, 8247540]
FOSL2+JUND complex induces transcription of ETS1 [ExTRI, GEREDB, NTNU.Curated, TRRUST; PMID 1614856, 1945412, 8247540]
FOS+JUN complex induces transcription of ETS1 [ExTRI, GEREDB, NTNU.Curated, TRRUST; PMID 1614856, 1945412, 8247540]
FOS+JUNB complex induces transcription of ETS1 [ExTRI, GEREDB, NTNU.Curated, TRRUST; PMID 1614856, 1945412, 8247540]
FOS+JUND complex induces transcription of ETS1 [ExTRI, GEREDB, NTNU.Curated, TRRUST; PMID 1614856, 1945412, 8247540]
JUN complex induces transcription of ETS1 [ExTRI, GEREDB, NTNU.Curated, TRRUST; PMID 1614856, 1945412, 8247540]
JUNB complex induces transcription of ETS1 [ExTRI, GEREDB, NTNU.Curated, TRRUST; PMID 1614856, 1945412, 8247540]
JUNB+JUND complex induces transcription of ETS1 [ExTRI, GEREDB, NTNU.Curated, TRRUST; PMID 1614856, 1945412, 8247540]
JUND complex induces transcription of ETS1 [ExTRI, GEREDB, NTNU.Curated, TRRUST; PMID 1614856, 1945412, 8247540]
JUN+JUNB complex induces transcription of ETS1 [ExTRI, GEREDB, NTNU.Curated, TRRUST; PMID 1614856, 1945412, 8247540]
JUN+JUND complex induces transcription of ETS1 [ExTRI, GEREDB, NTNU.Curated, TRRUST; PMID 1614856, 1945412, 8247540]
JUN (Transcription factor Jun) induces transcription of ETS1 [ExTRI, GEREDB, NTNU.Curated, ReMap, RegNetwork, TRED, TRRUST, DoRothEA confidence A; PMID 1945412, 8247540]
SP1 (Transcription factor Sp1) induces transcription of ETS1 [ExTRI, NTNU.Curated, ReMap, RegNetwork, TRED, DoRothEA confidence B; PMID 12706891, 8247540]
TFAP2A (Transcription factor AP-2-alpha) induces transcription of ETS1 [ExTRI, NTNU.Curated, RegNetwork, TRED, TRRUST, DoRothEA confidence A; PMID 1945412, 8247540]
WT1 (Wilms tumor protein) induces transcription of ETS1 [DoRothEA-A, ExTRI, HTRI, HTRIdb, NTNU.Curated, TRRUST, DoRothEA confidence A; PMID 18212735, 20842112]
ARNT (Aryl hydrocarbon receptor nuclear translocator) regulates transcription of ETS1 [PAZAR; PMID 11708773]
DAXX (Death domain-associated protein 6) represses transcription of ETS1 [GOA; PMID 10698492]
E2F4 (Transcription factor E2F4) regulates transcription of ETS1 [HTRIdb; PMID 17531812]
ETV4 (ETS translocation variant 4) induces transcription of ETS1 [ExTRI, FANTOM4, NTNU.Curated, RegNetwork, TRED, TRRUST, DoRothEA confidence A; PMID 8247540]
ETV7 (Transcription factor ETV7) induces transcription of ETS1 [TRRUST, DoRothEA confidence D; PMID 22615925]
FOS (Protein c-Fos) induces transcription of ETS1 [ExTRI, NTNU.Curated, ReMap, RegNetwork, TRED, DoRothEA confidence B; PMID 1945412]
FOXP3 (Forkhead box protein P3) regulates transcription of ETS1 [HTRIdb; PMID 20554955]
NR3C1 (Glucocorticoid receptor) represses transcription of ETS1 [ReMap, TRRUST, DoRothEA confidence A; PMID 17016446]
POU2F1 (POU domain, class 2, transcription factor 1) induces transcription of ETS1 [ExTRI, NTNU.Curated, RegNetwork, TRED, DoRothEA confidence D; PMID 8247540]
POU2F2 (POU domain, class 2, transcription factor 2) induces transcription of ETS1 [ExTRI, NTNU.Curated, RegNetwork, TRED, DoRothEA confidence D; PMID 8247540]
RARA (Retinoic acid receptor alpha) induces transcription of ETS1 [FANTOM4, PAZAR, RegNetwork, TRED, TRRUST, DoRothEA confidence A; PMID 11327309]
RXRA (Retinoic acid receptor RXR-alpha) induces transcription of ETS1 [ReMap, TFactS, DoRothEA confidence D; PMID 11327309]
SP100 (Nuclear autoantigen Sp-100) represses transcription of ETS1 [ARACNe-GTEx, TRRUST, DoRothEA confidence A; PMID 15247905]
STAT6 (Signal transducer and activator of transcription 6) regulates transcription of ETS1 [PAZAR; PMID 21828071]
TOX2 (TOX high mobility group box family member 2) induces transcription of ETS1 [GOA; PMID 25352127]
XRCC5 (DNA repair protein Ku80) represses transcription of ETS1 [TRRUST; PMID 19836356]
Transcription factors without a cited paper, each regulates transcription of ETS1: HIF1A [ARACNe-GTEx, PAZAR, ReMap, TFe, DoRothEA confidence A]; NFKB1, SMAD4 [ReMap, RegNetwork, TRED, DoRothEA confidence B]
hsa-miR-222-3p targets the mRNA of ETS1 [miRTarBase; PMID 21310411, 21711453, 23522449, 25236949]
hsa-miR-155-5p targets the mRNA of ETS1 [miRTarBase, miRecords; PMID 18950466, 21310411, 23616573]
hsa-miR-193b-3p targets the mRNA of ETS1 [miRTarBase; PMID 20655737, 27918099]
hsa-miR-221 targets the mRNA of ETS1 [miRTarBase; PMID 21310411, 27349463]
hsa-miR-1-3p targets the mRNA of ETS1 [miRTarBase; PMID 22664953]
hsa-miR-124-3p targets the mRNA of ETS1 [miRTarBase; PMID 32692577]
hsa-miR-125b targets the mRNA of ETS1 [miRTarBase; PMID 21444677]
hsa-miR-144-3p targets the mRNA of ETS1 [miRTarBase; PMID 26826553]
hsa-miR-145 targets the mRNA of ETS1 [miRTarBase; PMID 23233482]
hsa-miR-199a-5p targets the mRNA of ETS1 [miRTarBase; PMID 27094578]
hsa-miR-200b-3p targets the mRNA of ETS1 [miRTarBase; PMID 21081489]
hsa-miR-200c targets the mRNA of ETS1 [miRTarBase; PMID 22735571]
hsa-miR-208a-3p targets the mRNA of ETS1 [miRTarBase; PMID 20576608]
hsa-miR-23b-3p targets the mRNA of ETS1 [miRTarBase; PMID 26041881]
hsa-miR-451a targets the mRNA of ETS1 [miRTarBase; PMID 33271553]
hsa-miR-499;hsa-miR-499-5p targets the mRNA of ETS1 [miRTarBase; PMID 22664953]
hsa-miR-499b-5p targets the mRNA of ETS1 [miRTarBase; PMID 22664953]
hsa-miR-506 targets the mRNA of ETS1 [miRTarBase; PMID 26362716]
hsa-miR-760 targets the mRNA of ETS1 [miRTarBase; PMID 34184952]
hsa-miR-769-5p targets the mRNA of ETS1 [miRTarBase; PMID 32099382]
hsa-miR-9 targets the mRNA of ETS1 [miRTarBase; PMID 23383271]
Phosphorylation at Thr38 by MAPK1 [NCI-PID, PhosphoSite, REACH, RLIMS-P, Sparser; PMID 11570862, 11948414, 20361728, 21449613, 21494553, 23991633]; MAPK7 [HPRD, KEA, PhosphoNetworks, PhosphoSite, SIGNOR, phosphoELM; PMID 11948414, 12048211, 8761310]; MAPK3 [HPRD, KEA, NCI-PID, SIGNOR; PMID 11948414, 12048211, 8761310]; MAPK12 [KEA; PMID 11948414, 12048211, 8761310]
Phosphorylation at Thr82 by MAPK7 [HPRD, PhosphoSite, phosphoELM]; MAPK3 [HPRD, PhosphoSite, phosphoELM]; MAPK1 [HPRD, PhosphoSite, phosphoELM]; MAPK10 [HPRD, PhosphoSite, phosphoELM]; MAPK15 [HPRD, PhosphoSite, phosphoELM]; MAPK9 [HPRD, PhosphoSite, phosphoELM]; MAPK6 [HPRD, PhosphoSite, phosphoELM]; MAPK4 [HPRD, PhosphoSite, phosphoELM]; MAPK8 [HPRD, PhosphoSite, phosphoELM]; NLK [HPRD, PhosphoSite, phosphoELM]
Phosphorylation at Ser251 by CAMK2A [HPRD, KEA, PhosphoSite, SIGNOR, phosphoELM; PMID 12475968]; CAMK2B [HPRD, KEA, SIGNOR; PMID 12475968]
Phosphorylation at Ser257 by CAMK2A [HPRD, KEA, PhosphoSite, SIGNOR, phosphoELM; PMID 12475968]; CAMK2B [HPRD, KEA, SIGNOR; PMID 12475968]
Phosphorylation at Thr265 by GSK3B [PhosphoSite, SIGNOR; PMID 34023818]
Phosphorylation at Ser269 by GSK3B [PhosphoSite, SIGNOR; PMID 34023818]
Phosphorylation at Ser282 by CAMK2A [HPRD, KEA, PhosphoSite, SIGNOR, phosphoELM; PMID 12475968]; CAMK2B [HPRD, KEA, SIGNOR; PMID 12475968]
Phosphorylation at Tyr283 by YES1 [PhosphoSite, REACH; PMID 28474232]; SRC [PhosphoSite, REACH; PMID 28474232]
Phosphorylation at Ser285 by CAMK2A [HPRD, KEA, PhosphoSite, SIGNOR, phosphoELM; PMID 12475968]; CAMK2B [HPRD, KEA, SIGNOR; PMID 12475968]
Phosphorylation at Ser295 by CAMK2A [HPRD, PhosphoSite, phosphoELM]; CAMK2B [HPRD, PhosphoSite, phosphoELM]
Phosphorylation at Ser301 by CAMK2A [HPRD, PhosphoSite, phosphoELM]; CAMK2B [HPRD, PhosphoSite, phosphoELM]
Phosphorylation at Ser326 by CAMK2A [HPRD, PhosphoSite, phosphoELM]; CAMK2B [HPRD, PhosphoSite, phosphoELM]
Phosphorylation at Ser329 by CAMK2A [HPRD, PhosphoSite, phosphoELM]; CAMK2B [HPRD, PhosphoSite, phosphoELM]
Binding partners, no direction known: CDK2 [KEGG]; CREBBP [BioGRID, HINT, HPRD; PMID 7774816, 15572696, 9528793]; DAXX [HINT, HPRD, Lit-BM-17, MPPI, SPIKE; PMID 10698492, 15247905, 16861237, 17145710]; ETS1 [HINT, HPRD, NetPath; PMID 15591056, 18566588, 20686355, 22432043, 25083921, 12034715, 10815800]; GATA3 [HPRD, SPIKE; PMID 10212281, 16189514]; NAPSA [KEGG]; NCKAP1 [KEGG]; NR3C1 [HPRD, SPIKE; PMID 11279115, 16189514]; PAX5 [HINT, HPRD; PMID 11779502, 12221090, 10022910]; POU1F1 [HPRD, SPIKE; PMID 9032233]; S100A4 [KEGG]; SMAD3 [HPRD, NetPath, SPIKE, Wang; PMID 11590145, 15001984]; SP1 [CancerCellMap, HPRD, NetPath, SPIKE, Wang; PMID 15001984, 10942775]; SRSF11 [HINT, Lit-BM-17; PMID 20195357, 21988832]; STAT5B [HPRD, NetPath, SPIKE; PMID 10815800]; STAT6 [HPRD, NetPath, SPIKE, Wang; PMID 15199062]; TDP2 [HINT, HPRD, Lit-BM-17, SPIKE; PMID 12743594, 15247905, 16189514]; UBE2I [HPRD, Lit-BM-17, SPIKE; PMID 9333025, 16713569]; VEGFD [KEGG]

Intercellular roles and location: intracellular
NetPath pathways: Interleukin-2 (IL-2); Interleukin-4 (IL-4); Transforming growth factor beta (TGF-beta) receptor
SignaLink pathways: Receptor tyrosine kinase